mel-18 (WB:WBGene00003203)
Organism: Caenorhabditis elegans
Type: Gene Ontology causal activity model

Annotated activities:
- WBGene00003203 acts causally upstream of or within embryo development ending in birth or egg hatching [mutant phenotype: PMID 3224814]